Pyrroloquinoline quinone biosynthesis in Acinetobacter baumannii (strain SDF)

Class: Cofactor biosynthesis

Member: Coenzyme PQQ synthesis protein A, gene pqqA (ABSDF1979), UniProt B0VQD3
  Function: Required for coenzyme pyrroloquinoline quinone (PQQ) biosynthesis. PQQ is probably formed by cross-linking a specific glutamate to a specific tyrosine residue and excising these residues from the peptide.
  Evidence for the pathway: by sequence model
Member: Coenzyme PQQ synthesis protein B, gene pqqB (ABSDF1980), UniProt B0VQD4
  Function: May be involved in the transport of PQQ or its precursor to the periplasm.
  Evidence for the pathway: by sequence model
Member: Pyrroloquinoline-quinone synthase, gene pqqC (ABSDF1981), UniProt B0VQD5, EC 1.3.3.11
  6-(2-amino-2-carboxyethyl)-7,8-dioxo-1,2,3,4,7,8-hexahydroquinoline-2,4-dicarboxylate + 3 O2 = pyrroloquinoline quinone + 2 H2O2 + 2 H2O + H(+) [RHEA:10692]
  Function: Ring cyclization and eight-electron oxidation of 3a-(2-amino-2-carboxyethyl)-4,5-dioxo-4,5,6,7,8,9-hexahydroquinoline-7,9-dicarboxylic-acid to PQQ.
  Evidence for the pathway: by sequence model
Member: PqqA binding protein, gene pqqD (ABSDF1982), UniProt B0VQD6
  Function: Functions as a PqqA binding protein and presents PqqA to PqqE, in the pyrroloquinoline quinone (PQQ) biosynthetic pathway.
  Evidence for the pathway: by sequence model
Member: PqqA peptide cyclase, gene pqqE (ABSDF1983), UniProt B0VQD7, EC 1.21.98.4
  [PQQ precursor protein] + S-adenosyl-L-methionine = E-Y cross-linked-[PQQ precursor protein] + 5'-deoxyadenosine + L-methionine + H(+) [RHEA:56836]
  Cofactors: [4Fe-4S] cluster
  Function: Catalyzes the cross-linking of a glutamate residue and a tyrosine residue in the PqqA protein as part of the biosynthesis of pyrroloquinoline quinone (PQQ).
  Evidence for the pathway: by sequence model
